# eisosome protein SEG
KEGG ortholog K27387
Symbol: SEG

Functional classification
- KEGG Orthology (KO) > Brite Hierarchies > Protein families: signaling and cellular processes > Transporters
- Transporters > Other transporters > Accessory factors involved in transport

Genes in model organisms
- Saccharomyces cerevisiae (budding yeast): SEG2, SEG1

Cross-references
- TC: 8.A.148.1

References
- Moreira KE et al. Seg1 controls eisosome assembly and shape. J Cell Biol 198:405-20 (2012) doi:10.1083/jcb.201202097
